Organism: Homo sapiens
Source: UniProt family, family

Members (3):
ENDOD1, ENDOG, EXOG

Category: DNA/RNA non-specific endonuclease